Asap2: innate immunity interactions
Curated in InnateDB. Organism: Mus musculus.

- Asap2 physically interacts with Stat3 (physical interaction; Asap2 dna). chromatin immunoprecipitation assays, fibroblast, embryonic fibroblast cell line, PMID 18065416